Functional roles, each with the reactions it catalyses.

Salicylate hydroxylase (EC 1.14.13.1)
  NADH + O2 + 2 H+ + SALC => H2O + NAD + CO2 + Catechol (rxn00589)
  NADH + O2 + 2 H+ + 1-Hydroxy-2-naphthoate => H2O + NAD + CO2 + 1,2-Naphthalenediol (rxn03906)
  NADH + O2 + 2 H+ + 3-Methylsalicylate => H2O + NAD + CO2 + 3-Methylcatechol (rxn04724)
  NADH + O2 + 2 H+ + 4-Hydroxymethylsalicylate => H2O + NAD + CO2 + 4-Hydroxymethylcatechol (rxn04745)
  NADH + O2 + 2 H+ + m-Cresotic acid => H2O + NAD + CO2 + 4-Methylcatechol (rxn04748)

The SEED subsystem above is Salicylate ester degradation.
Class: Metabolism of Aromatic Compounds > Peripheral pathways for catabolism of aromatic compounds